Altered Liver X receptor activity
Key event 2221, AOP-Wiki

Level of organisation: Molecular
Upstream events: Binding of (ant)agonist to liver X receptor; Altered, cholesterol metabolism
Downstream events: Reduced number of oligodendrocytes

Part of:
- Reduced oligodendrocyte differentiation during neurodevelopment leading to impaired learning and memory (AOP 525, as key event)